Calcifediol
Ciona intestinalis, Comparative Toxicogenomics Database, MeSH D002112

Calcifediol results in increased activity of protein:
- VDR-B (PMID 17997857)
